rbms3 (ZFIN:ZDB-GENE-060929-244)
Organism: Danio rerio
Type: Gene Ontology causal activity model

Annotated activities:
- rbms3 acts causally upstream of or within regulation of cartilage development [PMID 23091072]
- rbms3 acts causally upstream of or within regulation of transforming growth factor beta receptor signaling pathway [PMID 23091072]